# Rarg, retinoic acid receptor, gamma (Mus musculus)

Lipid-related gene in the LIPID MAPS Proteome Database (LMP000219). Gene ID 19411. UniProt P18911.

Synonyms: Nr1b3; RAR-gamma; RARD; RARgamma2
Alternate names: retinoic acid receptor gamma; RAR gamma 2; nuclear receptor subfamily 1 group B member 3
Map Location: 15 E-F3 15 57.4 cM
Disruption Phenotype: Rarg and Rarb double null mice exhibit growth retardation 3 weeks after birth. Defects are found in the growth plates with deficiency in cartilage. Growth retardation was noticable in limb sketal elements such as femurs. Early lethality and male sterility due to squamous metaplasia of the seminal vesicles and prostate are also observed. Isoform 2 mutants appear normal. The Rarg and Cyp26b1 double null mutation is able to partially rescue limb skeletal morphology without restoring normal expression of proximo-distal patterning genes. {ECO:0000269 PubMed:19389355, ECO:0000269 PubMed:20043900, ECO:0000269 PubMed:8388780}.
Function: Receptor for retinoic acid. Retinoic acid receptors bind as heterodimers to their target response elements in response to their ligands, all-trans or 9-cis retinoic acid, and regulate gene expression in various biological processes. The RAR/RXR heterodimers bind to the retinoic acid response elements (RARE) composed of tandem 5'-AGGTCA-3' sites known as DR1-DR5. In the absence of ligand, acts mainly as an activator of gene expression due to weak binding to corepressors (By similarity). Required for limb bud development. In concert with RARA or RARB, required for skeletal growth, matrix homeostasis and growth plate function. {ECO:0000250, ECO:0000269 PubMed:19389355, ECO:0000269 PubMed:8388780}.
Similarity: Belongs to the nuclear hormone receptor family. NR1 subfamily. {ECO:0000305}.
Similarity: Contains 1 nuclear receptor DNA-binding domain. {ECO:0000255 PROSITE-ProRule:PRU00407}.
Subcellular Location: Nucleus {ECO:0000255 PROSITE- ProRule:PRU00407, ECO:0000269 PubMed:15327771}.
Subunit: Homodimer (By similarity). Heterodimer with a RXR molecule (By similarity). Binds DNA preferentially as a RAR/RXR heterodimer (By similarity). Forms a complex with PUS1 and the SRA1 RNA in the nucleus. {ECO:0000250, ECO:0000269 PubMed:15327771}.
Reactome pathways: Nuclear Receptor transcription pathway
GO function: DNA binding (IC); retinoic acid receptor activity (IEA); retinoid X receptor binding (IMP); RNA polymerase II regulatory region sequence-specific DNA binding (IDA); sequence-specific DNA binding transcription factor activity (IDA); steroid hormone receptor activity (IEA); zinc ion binding (IEA)
GO process: anterior/posterior pattern specification (IMP); bone development (IMP); bone morphogenesis (IMP); camera-type eye development (IGI); cellular response to retinoic acid (IDA); chondrocyte development (IMP); embryonic camera-type eye development (IGI); embryonic eye morphogenesis (IGI); embryonic hindlimb morphogenesis (IGI); epithelium development (IMP); face development (IGI); gland development (IMP); glandular epithelial cell development (IGI); growth plate cartilage chondrocyte growth (IMP); growth plate cartilage development (IGI); Harderian gland development (IMP); limb development (IMP); multicellular organism growth (IGI); negative regulation of apoptotic process (IGI); negative regulation of cartilage development (IMP); negative regulation of cell differentiation (IMP); negative regulation of cell proliferation (IGI); negative regulation of chondrocyte differentiation (IMP); negative regulation of transcription from RNA polymerase II promoter (IDA); neural tube closure (IGI); positive regulation of apoptotic process (IGI); positive regulation of cell proliferation (IGI); positive regulation of gene expression (IDA); positive regulation of programmed cell death (IGI); positive regulation of transcription from RNA polymerase II promoter (IC); prostate gland epithelium morphogenesis (IMP); regulation of gene expression (IGI); regulation of myelination (IEA); reproductive structure development (IMP); retina development in camera-type eye (IGI); retinal pigment epithelium development (IGI); retinoic acid receptor signaling pathway (IMP); trachea cartilage development (IMP)
GO component: nucleus (IDA); transcription factor complex (IDA)
Domains: Nuclear hormone receptor, ligand-binding; Nuclear hormone receptor, ligand-binding, core; Retinoic acid receptor; Steroid hormone receptor; Zinc finger, NHR/GATA-type; Zinc finger, nuclear hormone receptor-type